Organism: Homo sapiens
Source: DisGeNet, disease

Members (5):
AHI1, CEP120, CEP41, INPP5E, MKS1

Category: Joubert syndrome with ocular defect